GSK‐3B as a converging point in key signaling pathways regulating BBB integrity post‐stroke
Advancing stroke therapy: A deep dive into early phase of ischemic stroke and recanalization. Qianyan He, et al. CNS Neurosci Ther. 2024 Feb;30(2). PMC10879038, F3

GSK‐3β as a converging point in key signaling pathways regulating BBB integrity post‐stroke. GSK‐3β emerges as a pivotal molecular hub in the intricate network of signaling pathways regulating the BBB following stroke. GSK‐3β's multifaceted role is depicted through its interaction with the Wnt signaling pathway, the Notch/Dll4 pathway, and the Unc5B/Netrin‐1 signaling pathway. Key molecules of each signaling pathway form corresponding transcription complexes to regulate gene expression. APC, adenomatous polyposis coli; CSL, DNA‐binding protein; GSK‐3β, glycogen synthase kinase‐3β; LRP5/6, lipoprotein receptor‐related proteins 5 and 6; Mam, CSL's co‐activator Mastermind; PI3K, phosphatidylinositol3‐kinaseNICD, notch intracellular domain; TCF/LEF, T‐cell factor/lymphoid enhancer factor. Formation of corresponding transcription complexes to regulate gene expression

Possible Homo sapiens genes, matched automatically to the figure's text: LRP5, LRP6, UNC5B, APC, CTNNB1, TSC1, TSC2
